MNXR199788: reaction in the MetaNetX namespace

Reaction: a holo-PCP domain within [AprL NRPS] (MNXM1562719) + apratoxin A (MNXM42438) = apratoxin intermediate-[PCP domain within AprL NRPS] (MNXM1562723)
Mass and charge balanced.
Compounds:
- a holo-PCP domain within [AprL NRPS] (MNXM1562719; metacycM:AprL-PCP-Domain), C14H25N3O8PS*2, charge -1, SMILES [*]N[C@@H](COP(=O)([O-])OCC(C)(C)[C@@H](O)C(=O)NCCC(=O)NCCS)C([*])=O
- apratoxin A (MNXM42438; chebi:35212), C45H69N5O8S, charge 0, SMILES CC[C@H](C)[C@H]1C(=O)N2CCC[C@H]2C(=O)O[C@H](C(C)(C)C)C[C@@H](C)C[C@H](O)[C@H](C)C2=N[C@@H](/C=C(\C)C(=O)N[C@@H](CC3=CC=C(OC)C=C3)C(=O)N(C)[C@@H](C)C(=O)N1C)CS2
- apratoxin intermediate-[PCP domain within AprL NRPS] (MNXM1562723; metacycM:Apratoxin-Intermediate-PCP-AprL), C59H94N8O16PS2*2, charge -1, SMILES [*]N[C@@H](COP(=O)([O-])OCC(C)(C)[C@@H](O)C(=O)NCCC(=O)NCCSC(=O)[C@@H]1CCCN1C(=O)[C@H]([C@@H](C)CC)N(C)C(=O)[C@H](C)N(C)C(=O)[C@H](CC1=CC=C(OC)C=C1)NC(=O)/C(C)=C/C1CSC([C@@H](C)[C@@H](O)C[C@H](C)C[C@H](O)C(C)(C)C)=N1)C([*])=O

The same reaction in each source database:
- MetaCyc RXN-23097: apratoxin intermediate-[PCP domain within AprL NRPS] => apratoxin A + a holo-PCP domain within [AprL NRPS]
